SynGO synapse annotation of Kcnh1
Organism: Rattus norvegicus
Type: Gene Ontology causal activity model
Rationale: Immunogold labeling shows localisation close to the presynaptic plasmamembrane and in the cytosol. Since it is a channel its expected location is in the membrane. 5/12/2016 Pim: - integral component in the annotation is derived from TM-domains in the annotated protein. - Literal excerpt: "Gold particles (5 nm in diameter) are localized in the presynaptic terminal close to the presynaptic plasma membrane (arrowhead) and within the cytoplasm of the PF synapse (arrow)" [5/12/2016 Pim] - Fig 3b shows presynaptic localization in the **mouse** by using a biochemical approach. This annotation was omitted for now.. Experimental description: Results: "In immunoelectron microscopy images on **rat** cerebellum using a well-characterized anti-K V 10.1 antibody (mAb62; Hemmerlein et al. 2006; Martin et al. 2008; G ' omez-Varela et al. 2010) K V 10.1 was preferentially localized to the synapses of the parallel fibres onto the Purkinje cell spines (Fig. 3 A )."

Annotated activities:
1. activity of Kcnh1 [PMID 25556795]
   occurs in: presynaptic membrane (part of cerebellum) [PMID 25556795]

Gene products: Kcnh1